Organism: Homo sapiens
Source: HGNC, functional category of intercellular communication

Members (270):
- ADIPOQ, ANGPTL1, ANGPTL2, ANGPTL3, ANGPTL4, ANGPTL5, ANGPTL6, ANGPTL7, ANGPTL8, ARTN, BDNF, BMP1, BMP10, BMP15, BMP2, BMP3, BMP4, BMP5, BMP6, BMP7, BMP8A, BMP8B, BMPER, C1QL1, C1QL2, C1QL3, C1QL4, C1QTNF1, C1QTNF12, C1QTNF2, C1QTNF3, C1QTNF4, C1QTNF5, C1QTNF6, C1QTNF7, C1QTNF8, C1QTNF9, C1QTNF9B, CCL1, CCL11, CCL13, CCL14, CCL15, CCL16, CCL17, CCL18, CCL19, CCL2, CCL20, CCL21
- CCL22, CCL23, CCL24, CCL25, CCL26, CCL27, CCL28, CCL3, CCL3L1, CCL4, CCL4L1, CCL5, CCL7, CCL8, CCN1, CCN2, CCN3, CCN4, CCN5, CCN6, CD40LG, CER1, CHRD, CHRDL1, CHRDL2, CLCF1, CRIM1, CSH1, CSH2, CSHL1, CTF1, CX3CL1, CXCL1, CXCL10, CXCL11, CXCL12, CXCL13, CXCL14, CXCL17, CXCL2, CXCL3, CXCL5, CXCL6, CXCL8, CXCL9, DAND5, DHH, EDA, EMB, ERFE
- FGF1, FGF10, FGF11, FGF12, FGF13, FGF14, FGF16, FGF17, FGF18, FGF19, FGF2, FGF20, FGF21, FGF22, FGF23, FGF3, FGF4, FGF5, FGF6, FGF7, FGF8, FGF9, GDNF, GH1, GH2, GREM1, GREM2, IGFL1, IGFL2, IGFL3, IGFL4, IHH, IL10, IL11, IL12A, IL12B, IL13, IL15, IL16, IL17A, IL17B, IL17C, IL17D, IL17F, IL18, IL19, IL1A, IL1B, IL1F10, IL1RN
- IL2, IL20, IL21, IL22, IL23A, IL24, IL25, IL26, IL27, IL3, IL31, IL32, IL33, IL34, IL36A, IL36B, IL36G, IL36RN, IL37, IL4, IL5, IL6, IL7, IL9, INHA, INHBA, INHBB, INHBC, INHBE, KCP, LGI1, LGI2, LGI3, LGI4, LIF, LTA, MIA, NBL1, NGF, NPTN, NRTN, NTF3, NTF4, NTN1, NTN3, NTN4, NTN5, NTNG2, OOSP1, OOSP2
- OOSP3, OOSP4A, OOSP4B, OSM, OTOL1, OTOR, PATE1, PATE2, PATE3, PATE4, PGF, PLAC1, PRL, PSG1, PSG11, PSG2, PSG3, PSG4, PSG5, PSG6, PSG7, PSG8, PSG9, PSPN, SHH, SOST, SOSTDC1, TAFA1, TAFA2, TAFA3, TAFA4, TAFA5, TGFB1, TGFB2, TGFB3, TNF, TNFSF10, TNFSF12, TNFSF13, TNFSF13B, TNFSF14, TNFSF15, VEGFA, VEGFB, VEGFC, VEGFD, VWC2, VWC2L, VWCE, WNT1
- WNT10A, WNT10B, WNT11, WNT16, WNT2, WNT2B, WNT3, WNT3A, WNT4, WNT5A, WNT5B, WNT6, WNT7A, WNT7B, WNT8A, WNT8B, WNT9A, WNT9B, XCL1, XCL2

Category: ligand